L-threonine biosynthesis in Corynebacterium urealyticum (strain ATCC 43042 / DSM 7109)

Class: Amino-acid biosynthesis

Sub-pathway: L-threonine from L-aspartate
Step 4 of 5: Homoserine kinase, gene thrB (cu0695), UniProt B1VFW6, EC 2.7.1.39
  L-homoserine + ATP = O-phospho-L-homoserine + ADP + H(+) [RHEA:13985]
  Location: Cytoplasm
  Evidence for the pathway: by sequence model
